Target: PSMG1
Organism: Homo sapiens
Identifier: O95456
Protein name: Proteasome assembly chaperone 1

Regulation collected from pathway and interaction resources:
MYC (Myc proto-oncogene protein) activates PSMG1 [SPIKE; PMID 17093053]
Signalling regulators without a cited paper, each activates PSMG1: ADCYAP1, C1QL1, CDA, CGA, CRH, GCG, GIP, GPHB5, LCT, MZB1, NPPA, POMC, VIP, ZGLP1 [KEGG]
AR (Androgen receptor) regulates transcription of PSMG1 [HTRIdb; PMID 20610535]
ESR1 (Estrogen receptor) regulates transcription of PSMG1 [HTRIdb; PMID 18414489]
MYC (Myc proto-oncogene protein) induces transcription of PSMG1 [DoRothEA-A, HTRI, HTRIdb, RegNetwork, TFactS, TRED, DoRothEA confidence A; PMID 12747840]
Binding partners, no direction known: PSMG2 [BioGRID, HINT, HuRI, IntAct; PMID 26109405, 16251969, 33961781, 35271311, 35914814, 38600324, 32296183]

Intercellular roles and location: intracellular